Organism: Homo sapiens

Regulation collected from pathway and interaction resources:
- Signalling regulators without a cited paper, each activates [this gene product]: FOXA2 [Wang]
- AR (Androgen receptor) regulates transcription of [this gene product] [HTRIdb; PMID 20610535]
- FOXA2 (Hepatocyte nuclear factor 3-beta) induces transcription of [this gene product] [Pavlidis2021; PMID 15314688]
- Binding partners, no direction known: [this gene product] [HINT, HPRD; PMID 10231530, 10840044, 11451959]

Intercellular roles and location: intracellular

Target: HADH
Identifier: Q16836
Protein name: Hydroxyacyl-coenzyme A dehydrogenase, mitochondrial